SynGO synapse annotation of Tmem163
GO-CAM causal activity model. Organism: Rattus norvegicus.
Rationale: SV31 (TMEM163) is a SV membrane protein with 6 predicted transmembrane helices (Fig.1). Fig.4: Immunoblotting after subcellular fractionation of synaptosomes: Rat and mouse crude synaptic fractions exhibited a band at 31kDa using a polyclonal peptide antibody to the N-terminal aa48-63 (Fig. 4a). Fractions obtained from a sucrose density gradient revealed a bimodal distribution of SV31 similarly to Synaptotagmin-1 with an enrichment in the low density SV fraction and the denser membrane fractions (which contain both plasma membrane and SVs that attach to the plasma membrane) (Fig.4b). Antibody: No KO-control, but no signals were obtained from Western Blots of total brain homogenates when the pre-immune serum was applied. Of note: Only a very small proportion of synaptosomes were labelled. Gold particles were bound only to SVs, whereas other membranes were unlabelled. Antibody: polyclonal peptide antibody to the N-terminal aa48-63 generated in the study. No KO-control, but no signals were obtained from Western Blots of total brain homogenates when the pre-immune serum was applied. No immunostaining was obtained with preimmune serum or when only the secondary antibody was applied for IHC.. Experimental description: Figure legend Fig. 4: Crude vesicle fractions from rat and mouse brain reveal a band at 31 kDa. 6/6/2017 Pim Data for both rat and mouse tissues are presented in Fig.4. The species will be chosen dependent on the species information in ticket #744. --> *rat* species was selected
Gene products: Tmem163

Annotated activities:
1. activity of Tmem163 [cell fractionation, electron microscopy, immunodetection assay, qualitative western immunoblotting: PMID 17623043]
   occurs in: synaptic vesicle membrane (part of brain) [PMID 17623043]